# 3-Dimethylallyl-4-hydroxyphenylpyruvate
KEGG compound C12456
Also called: 3-(4-Hydroxy-3-prenylphenyl)pyruvate; 3-[4-Hydroxy-3-(2-methylprop-1-en-1-yl)phenyl]-2-oxopropanoate

Properties:
* Formula: C14H16O4
* Exact mass: 248.1049
* Mol weight: 248.27

Reactions:
* 3-(4-Hydroxyphenyl)pyruvate + Dimethylallyl diphosphate <=> 3-Dimethylallyl-4-hydroxyphenylpyruvate + Diphosphate (R06757, EC 2.5.1.111)
* 3-Dimethylallyl-4-hydroxyphenylpyruvate + Oxygen <=> 3-Dimethylallyl-4-hydroxymandelic acid + CO2 (R06758, EC 1.13.11.83)
* 3-Dimethylallyl-4-hydroxyphenylpyruvate <=> 3-Dimethylallyl-4-hydroxybenzaldehyde (R06762)

Pathways:
* Novobiocin biosynthesis (map00401)
* Biosynthesis of secondary metabolites (map01110)

Cross-references:
* PubChem: 582846
* ChEBI: 31113 74408
* J-GLOBAL: J2.783.660G
